Microarray Analysis in a Cell Death Resistant Glioma Cell Line to Identify Signaling Pathways and Novel Genes Controlling Resistance and Malignancy
PMC3759173

Text mining of the figure suggests these Homo sapiens genes: F8, BGN, CPE, CSF2RA, LPXN, CTSK, JDP2, SORBS2, ID2, IFI16
